Organism: Homo sapiens

Steps (the source gives no order; links and order are inferred where one step's product is used by another):

Reaction 1: Complex assembly
Aurora A (AURKA) {active, O-phospho-L-threonine at 288} + BORA {O-phospho-L-serine at 252} => Aurora A/BORA
Where:
  Aurora A/BORA = complex of BORA {O-phospho-L-serine at 252}, Aurora A (AURKA) {O-phospho-L-threonine at 288}
References, PMID: 18615013
Next: step 2, step 3

Reaction 2
PLK1 => PLK1 {active, O-phospho-L-threonine at 210}
Enzyme or catalyst: Aurora A/BORA
Activated by: the process G2/M transition DNA damage checkpoint
References, PMID: 18615013
Next: step 39, step 40, step 23, step 11, step 41, step 42, step 12, step 14, step 24, step 26, step 17, step 27, step 49, step 43, step 28, step 30, step 19, step 44, step 45, step 31, step 18, step 32, step 33, step 38, spindle elongation, Golgi organization, regulation of mitotic centrosome separation

Reaction 3
PLK1 => PLK1 {active, O-phospho-L-threonine at 210}
Enzyme or catalyst: Aurora A/BORA
Activated by: the process G2 phase of mitotic cell cycle
References, PMID: 18566290, 18615013
Next: step 39, step 40, step 23, step 11, step 41, step 42, step 12, step 14, step 24, step 26, step 17, step 27, step 49, step 43, step 28, step 30, step 19, step 44, step 45, step 31, step 18, step 32, step 33, step 38, spindle elongation, Golgi organization, regulation of mitotic centrosome separation

Reaction 4
Cyclin B1/CDK1 {inactive} => Cyclin B1/CDK1 {active, form 1}
Enzyme or catalyst: CDC25B
Where:
  Cyclin B1/CDK1 {inactive} = complex of CDK1 {O4'-phospho-L-tyrosine at 15, O-phospho-L-threonine at 161}, Cyclin B1 (CCNB1)
  Cyclin B1/CDK1 {active, form 1} = complex of Cyclin B1 (CCNB1), CDK1 {O-phospho-L-threonine at 161}
References, PMID: 15350223
Next: step 42, step 6, step 7, step 8, step 5, step 43, step 9, G2/M transition of mitotic cell cycle

Reaction 5
Cyclin B1/CDK1 {active, form 1} => Cyclin B1/CDK1 {inactive}
Enzyme or catalyst: WEE1
References, PMID: 8428596, 15350223
Next: step 4

Reaction 6
BUB1 => BUB1 {O-phospho-L-threonine at 609} [kinetochore]
Enzyme or catalyst: Cyclin B1/CDK1 {active, form 1} | INCENP
References, PMID: 16760428
Next: step 33

Reaction 7
GRASP65/GM130/RAB1/GTP {form 1} => GRASP65/GM130/RAB1/GTP {form 2}
Takes place in: Golgi apparatus
Enzyme or catalyst: Cyclin B1/CDK1 {active, form 1}
Activated by: the process mitosis
Where:
  GRASP65/GM130/RAB1/GTP {form 1} = complex of GM130 (GOLGA2), RAB1 (RAB1A), GTP, GRASP65 (GORASP1)
  GRASP65/GM130/RAB1/GTP {form 2} = complex of GM130 (GOLGA2), GTP, GRASP65 (GORASP1) {O-phospho-L-serine at 373}, RAB1 (RAB1A) {O-phospho-L-threonine at 195}
References, PMID: 15678101
Next: step 30

Reaction 8
BUBR1 (BUB1B) => BUBR1 (BUB1B) {O-phospho-L-threonine at 620}
Takes place in: outer kinetochore of condensed chromosome
Enzyme or catalyst: Cyclin B1/CDK1 {active, form 1}
References, PMID: 17785528
Next: step 13

Reaction 9
PICH (ERCC6L) => PICH (ERCC6L) {O-phospho-L-threonine at 1063}
Takes place in: chromosome
Enzyme or catalyst: Cyclin B1/CDK1 {active, form 1}
References, PMID: 18418076, 17218258
Next: step 36

Reaction 10
PLK1 => PLK1 {active, O-phospho-L-threonine at 210}
Enzyme or catalyst: Aurora A (AURKA) {active, O-phospho-L-threonine at 288}
Activated by: the process mitosis
References, PMID: 18566290
Next: step 39, step 40, step 23, step 11, step 41, step 42, step 12, step 14, step 24, step 26, step 17, step 27, step 49, step 43, step 28, step 30, step 19, step 44, step 45, step 31, step 18, step 32, step 33, step 38, spindle elongation, Golgi organization, regulation of mitotic centrosome separation

Reaction 11
NudC => NudC {O-phospho-L-serine at 274, O-phospho-L-serine at 326}
Takes place in: outer kinetochore of condensed chromosome
Enzyme or catalyst: PLK1 {active, O-phospho-L-threonine at 210}
Activated by: the process mitotic prometaphase
References, PMID: 16860740, 12852857
Next: step 12, metaphase plate congression

Reaction 12: Transport
PLK1 {active, O-phospho-L-threonine at 210} => PLK1 {active, O-phospho-L-threonine at 210} [outer kinetochore of condensed chromosome]
Enzyme or catalyst: NudC {O-phospho-L-serine at 274, O-phospho-L-serine at 326} [outer kinetochore of condensed chromosome]
References, PMID: 16860740
Next: step 13

Reaction 13
BUBR1 (BUB1B) {O-phospho-L-threonine at 620} => BUBR1 (BUB1B) {O-phospho-L-threonine at 620, O-phospho-L-serine at 676}
Takes place in: outer kinetochore of condensed chromosome
Enzyme or catalyst: PLK1 {active, O-phospho-L-threonine at 210}
Activated by: the process mitotic prometaphase
References, PMID: 17785528
Next: regulation of attachment of spindle microtubules to kinetochore

Reaction 14: Complex assembly
PLK1 {active, O-phospho-L-threonine at 210} + PBIP1 (CENPU) [kinetochore] => PLK1/PBIP1 [kinetochore]
Activated by: the process prophase
Where:
  PLK1/PBIP1 = complex of PBIP1 (CENPU) {O-phospho-L-threonine at 78}, PLK1 {active, O-phospho-L-threonine at 210}
References, PMID: 17081991
Next: step 16, step 15, chromosome segregation

Reaction 15: Complex assembly
PLK1/PBIP1 => PLK1 {active, O-phospho-L-threonine at 210} + PBIP1 (CENPU) {inactive, O-phospho-L-threonine at 78}
Takes place in: kinetochore
Activated by: the process metaphase
References, PMID: 17081991
Next: step 34, step 35, step 36, step 37

Reaction 16: Transport
MAD2 (MAD2L1BP) => MAD2 (MAD2L1BP) [kinetochore]
Enzyme or catalyst: PLK1/PBIP1 [kinetochore]
References, PMID: 15964272, 17081991

Reaction 17
TCTP (TPT1) => TCTP (TPT1) {O-phospho-L-serine at 46}
Enzyme or catalyst: PLK1 {active, O-phospho-L-threonine at 210}
Activated by: the process mitosis
References, PMID: 12167714
Next: step 18

Reaction 18
TCTP (TPT1) {O-phospho-L-serine at 46} => TCTP (TPT1) {O-phospho-L-serine at 46, O-phospho-L-serine at 64}
Enzyme or catalyst: PLK1 {active, O-phospho-L-threonine at 210}
References, PMID: 12167714
Next: microtubule cytoskeleton organization

Reaction 19: Transport
PLK1 {active, O-phospho-L-threonine at 210} => PLK1 {active, O-phospho-L-threonine at 210} [centrosome]
Enzyme or catalyst: Cenexin 1 (ODF2) [centrosome]
Activated by: the process interphase
References, PMID: 16966375
Next: step 20, step 22, step 21

Reaction 20: Complex assembly
NLP/gamma Tubulin [centrosome] => NLP (NINL) {phosphorylated residue} + gamma Tubulin (TUBG1) [centrosome]
Enzyme or catalyst: PLK1 {active, O-phospho-L-threonine at 210} [centrosome]
Activated by: the process mitosis
Where:
  NLP/gamma Tubulin = complex of gamma Tubulin (TUBG1), NLP (NINL)
References, PMID: 12852856
Next: spindle assembly

Reaction 21
PLK1 {active, O-phospho-L-threonine at 210} => PLK1 {active, O-phospho-L-serine at 49, O-phospho-L-threonine at 210}
Takes place in: centrosome
Enzyme or catalyst: PAK1
Activated by: the process metaphase
References, PMID: 18427546
Next: spindle assembly

Reaction 22
PLK1 {active, O-phospho-L-threonine at 210} => PLK1 {inactive}
Takes place in: centrosome
Enzyme or catalyst: PPP1CB/MYPT1 {active}
Where:
  PPP1CB/MYPT1 {active} = complex of MYPT1 (PPP1R12A) {O-phospho-L-serine at 473}, PPP1CB
References, PMID: 18477460

Reaction 23
sSgo1 => sSgo1 {O-phospho-L-serine at 73, O-phospho-L-threonine at 146} [spindle pole]
Enzyme or catalyst: PLK1 {active, O-phospho-L-threonine at 210}
Activated by: the process mitosis
References, PMID: 18331714
Next: regulation of centriole-centriole cohesion

Reaction 24: Transport
Aurora A (AURKA) {active, O-phospho-L-threonine at 288} => Aurora A (AURKA) {active, O-phospho-L-threonine at 288} [spindle pole]
Enzyme or catalyst: PLK1 {active, O-phospho-L-threonine at 210}
Activated by: the process mitosis
References, PMID: 16418575
Next: step 25

Reaction 25
Inputs: Aurora A (AURKA) {active, O-phospho-L-threonine at 288}
Takes place in: spindle pole

Reaction 26: Complex assembly
PLK1 {active, O-phospho-L-threonine at 210} + PRC1-2 => PLK1/PRC1-2 [spindle midzone]
Enzyme or catalyst: MKLP2 (KIF20A) [microtubule]
Activated by: the process anaphase
Where:
  PLK1/PRC1-2 = complex of PLK1 {O-phospho-L-threonine at 210}, PRC1-2 {O-phospho-L-threonine at 572}
References, PMID: 7790358, 12939256, 17351640, 14734534
Next: cytokinesis

Reaction 27: Transport with reaction
KIF2A [microtubule] => KIF2A {phosphorylated residue} [spindle]
Enzyme or catalyst: PLK1 {active, O-phospho-L-threonine at 210}
References, PMID: 19351716
Next: positive regulation of microtubule depolymerization

Reaction 28
CDC25C => CDC25C {O-phospho-L-serine at 198}
Takes place in: cytoplasm
Enzyme or catalyst: PLK1 {active, O-phospho-L-threonine at 210}
References, PMID: 10980711, 11897663
Next: step 29

Reaction 29: Transport
CDC25C {O-phospho-L-serine at 198} [cytoplasm] => CDC25C {O-phospho-L-serine at 198} [nucleus]
Activated by: the process prophase
References, PMID: 11897663

Reaction 30: Complex assembly
PLK1 {active, O-phospho-L-threonine at 210} + GRASP65/GM130/RAB1/GTP {form 2} [Golgi apparatus] => GRASP65/GM130/RAB1/GTP/PLK1 [Golgi apparatus]
Where:
  GRASP65/GM130/RAB1/GTP/PLK1 = complex of PLK1 {O-phospho-L-threonine at 210}, GM130 (GOLGA2), GTP, GRASP65 (GORASP1) {O-phospho-L-serine at 373}, RAB1 (RAB1A) {O-phospho-L-threonine at 195}
References, PMID: 11050165
Next: G2/M transition of mitotic cell cycle

Reaction 31
Kizuna {phosphorylated residue} => Kizuna {phosphorylated residue, O-phospho-L-threonine at 379}
Takes place in: pericentriolar material
Enzyme or catalyst: PLK1 {active, O-phospho-L-threonine at 210}
Activated by: the process mitosis
References, PMID: 16980960
Next: spindle stabilization

Reaction 32: Complex assembly
PLK1 {active, O-phospho-L-threonine at 210} + MKLP2 (KIF20A) [microtubule] => MKLP2/PLK1 [microtubule]
Activated by: the process anaphase
Where:
  MKLP2/PLK1 = complex of PLK1 {O-phospho-L-threonine at 210}, MKLP2 (KIF20A)
References, PMID: 12939256
Next: cytokinesis, microtubule-based process

Reaction 33: Transport
PLK1 {active, O-phospho-L-threonine at 210} => PLK1 {active, O-phospho-L-threonine at 210} [kinetochore]
Enzyme or catalyst: BUB1 {O-phospho-L-threonine at 609} [kinetochore]
References, PMID: 16760428
Next: step 34, step 35, step 36, step 37

Reaction 34: Transport
CENPE => CENPE [kinetochore]
Enzyme or catalyst: PLK1 {active, O-phospho-L-threonine at 210} [kinetochore]
References, PMID: 15964272

Reaction 35: Transport
Hec1/SPC24 => Hec1/SPC24 [kinetochore]
Enzyme or catalyst: PLK1 {active, O-phospho-L-threonine at 210} [kinetochore]
Where:
  Hec1/SPC24 = complex of Hec1 (NDC80), SPC24
References, PMID: 15964272

Reaction 36: Complex assembly
PLK1 {active, O-phospho-L-threonine at 210} [kinetochore] + PICH (ERCC6L) {O-phospho-L-threonine at 1063} [chromosome] => PICH/PLK1 [kinetochore]
Where:
  PICH/PLK1 = complex of PICH (ERCC6L) {O-phospho-L-threonine at 1063}, PLK1 {active, O-phospho-L-threonine at 210}
References, PMID: 18418076, 17218258

Reaction 37: Transport
APC/C/CDC20 => APC/C/CDC20 [kinetochore]
Enzyme or catalyst: PLK1 {active, O-phospho-L-threonine at 210} [kinetochore]
Where:
  APC/C/CDC20 = complex of APC/C {active}, CDC20
References, PMID: 15964272

Reaction 38
ROCK2 => ROCK2 {active, O-phospho-L-threonine at 967, O-phospho-L-serine at 1099, O-phospho-L-serine at 1132, O-phospho-L-serine at 1134}
Enzyme or catalyst: RhoA/GTP {active} | PLK1 {active, O-phospho-L-threonine at 210}
Where:
  RhoA/GTP {active} = complex of GTP, RHOA
References, PMID: 17446864
Next: cytokinesis

Reaction 39
CLASPIN (CLSPN) => CLASPIN (CLSPN) {O-phospho-L-serine at 30}
Takes place in: nucleus
Enzyme or catalyst: PLK1 {active, O-phospho-L-threonine at 210}
Activated by: the process mitosis
References, PMID: 16934469, 16885021, 16885022

Reaction 40
BORA {O-phospho-L-serine at 252} => BORA {O-phospho-L-serine at 252, O-phospho-L-serine at 497, O-phospho-L-threonine at 501}
Enzyme or catalyst: PLK1 {active, O-phospho-L-threonine at 210}
References, PMID: 18521620, 18378770

Reaction 41: Transport
ECT2 => ECT2 [spindle midzone]
Enzyme or catalyst: PLK1 {active, O-phospho-L-threonine at 210}
Activated by: the process anaphase
References, PMID: 17488623, 17360533

Reaction 42
WEE1 => WEE1 {O-phospho-L-serine at 53, O-phospho-L-serine at 123}
Enzyme or catalyst: Cyclin B1/CDK1 {active, form 1} | PLK1 {active, O-phospho-L-threonine at 210}
References, PMID: 15350223, 15070733

Reaction 43
EMI1 (FBXO5) => EMI1 (FBXO5) {O-phospho-L-serine at 145, O-phospho-L-serine at 149}
Enzyme or catalyst: Cyclin B1/CDK1 {active, form 1} | PLK1 {active, O-phospho-L-threonine at 210}
Activated by: the process mitosis
References, PMID: 15148369, 15469984

Reaction 44: Transport
TPX2 => TPX2 [spindle microtubule]
Enzyme or catalyst: PLK1 {active, O-phospho-L-threonine at 210}
Activated by: the process mitosis
References, PMID: 16418575

Reaction 45
Cohesin/SA2 {form 1} [chromosome] => Cohesin/SA2 {form 2}
Enzyme or catalyst: PLK1 {active, O-phospho-L-threonine at 210}
Activated by: the process mitotic prometaphase
Where:
  Cohesin/SA2 {form 1} = complex of Cohesin complex, SA2 (STAG2)
  Cohesin/SA2 {form 2} = complex of SA2 (STAG2) {phosphorylated residue}, Cohesin complex
References, PMID: 15737063

Reaction 46: Transport
CDC14B [nucleolus] => CDC14B [nucleoplasm]
Activated by: the process G2 phase of mitotic cell cycle | the process DNA damage
References, PMID: 18662541
Next: step 47

Reaction 47
APC/C/HCDH1 => APC/C/HCDH1 {active}
Enzyme or catalyst: CDC14B [nucleoplasm]
Where:
  APC/C/HCDH1 = complex of HCDH1 (FZR1) {inactive, O-phospho-L-serine at 40, O-phospho-L-threonine at 121, O-phospho-L-serine at 151, O-phospho-L-serine at 163}, APC/C
  APC/C/HCDH1 {active} = complex of APC/C, HCDH1 (FZR1)
References, PMID: 18662541
Next: proteasomal ubiquitin-dependent protein catabolic process

Reaction 48: Transport
PP2A-alpha B56 => PP2A-alpha B56 [centrosome]
Enzyme or catalyst: BUB1
Where:
  PP2A-alpha B56 = complex of PPP2CA, PP2A B56 (PTPA), PPP2R1A
References, PMID: 16580887
Next: step 49

Reaction 49: Transport
hSgo1 [centrosome] => hSgo1
Enzyme or catalyst: PLK1 {active, O-phospho-L-threonine at 210}
Activated by: the process prophase
Negative regulators: PP2A-alpha B56 [centrosome]
References, PMID: 16580887

Participating genes (48): AURKA, BORA, BTRC, BUB1, BUB1B, CCNB1, CDC14B, CDC20, CDC25B, CDC25C, CDK1, CENPE, CENPU, CLSPN, ECT2, ERCC6L, FBXO5, FBXW11, FZR1, GOLGA2, GORASP1, INCENP, KIF20A, KIF2A, KIZ, MAD2L1BP, NDC80, NINL, NUDC, ODF2, PAK1, PLK1, PPP1CB, PPP1R12A, PPP2CA, PPP2R1A, PRC1, PTPA, RAB1A, RHOA, ROCK2, SGO1, SPC24, STAG2, TPT1, TPX2, TUBG1, WEE1

Name of the pathway: PLK1 signaling events
NCI-Nature Pathway Interaction Database plk1_pathway

Outcomes:
- cytokinesis: activated by: PLK1/PRC1-2
- cytokinesis: activated by: ROCK2 {active, O-phospho-L-threonine at 967, O-phospho-L-serine at 1099, O-phospho-L-serine at 1132, O-phospho-L-serine at 1134}
- cytokinesis: activated by: MKLP2/PLK1
- G2/M transition of mitotic cell cycle: activated by: Cyclin B1/CDK1 {active, form 1}
- G2/M transition of mitotic cell cycle: negative regulators: GRASP65/GM130/RAB1/GTP/PLK1
- positive regulation of microtubule depolymerization: activated by: KIF2A {phosphorylated residue}
- spindle elongation: activated by: PLK1 {active, O-phospho-L-threonine at 210}
- spindle elongation: activated by: anaphase
- metaphase plate congression: activated by: NudC {O-phospho-L-serine at 274, O-phospho-L-serine at 326}
- spindle assembly: activated by: PLK1 {active, O-phospho-L-serine at 49, O-phospho-L-threonine at 210}
- spindle assembly: activated by: gamma Tubulin (TUBG1)
- spindle stabilization: activated by: Kizuna {phosphorylated residue, O-phospho-L-threonine at 379}
- regulation of mitotic centrosome separation: activated by: PLK1 {active, O-phospho-L-threonine at 210}
- Golgi organization: activated by: PLK1 {active, O-phospho-L-threonine at 210}
- microtubule-based process: activated by: MKLP2/PLK1
- chromosome segregation: activated by: PLK1/PBIP1
- microtubule cytoskeleton organization: activated by: TCTP (TPT1) {O-phospho-L-serine at 46, O-phospho-L-serine at 64}
- regulation of centriole-centriole cohesion: negative regulators: sSgo1 {O-phospho-L-serine at 73, O-phospho-L-threonine at 146}
- regulation of attachment of spindle microtubules to kinetochore: activated by: BUBR1 (BUB1B) {O-phospho-L-threonine at 620, O-phospho-L-serine at 676}
- proteasomal ubiquitin-dependent protein catabolic process: activated by: beta TrCP1-2 {active}
- proteasomal ubiquitin-dependent protein catabolic process: activated by: APC/C/HCDH1 {active}
- proteasomal ubiquitin-dependent protein catabolic process: activated by: mitosis
- proteasomal ubiquitin-dependent protein catabolic process: activated by: anaphase
- proteasomal ubiquitin-dependent protein catabolic process: activated by: APC/C/CDC20